1,2-dioctanoyl-sn-glycero-3-phospho-(1D-myo-inositol-4,5-bisphosphate) (cpd41203) in ModelSEED biochemistry

formula C25H44O19P3, charge -5; SMILES CCCCCCCC(=O)OC[C@H](COP(=O)([O-])O[C@@H]1[C@H](O)[C@H](O)[C@@H](OP(=O)([O-])[O-])[C@H](OP(=O)([O-])[O-])[C@H]1O)OC(=O)CCCCCCC; InChIKey XLNCEHRXXWQMPK-MJUMVPIBSA-I

Synonyms: (2R)-2,3-bis(octanoyloxy)propyl (1R,2R,3S,4R,5R,6S)-2,3,6-trihydroxy-4,5-bis(phosphonatooxy)cyclohexyl phosphate; 1,2-dioctanoyl-sn-glycero-3-phospho-(1D-myo-inositol 4,5-bisphosphate)(5-); PIP2[4',5'](8:0/8:0)(5-); PtdIns(4,5)P2diC8 (5-)

ChEBI 83419

Formed in:
- H2O + 1,2-dioctanoyl-sn-glycero-3-phospho-(1D-myo-inositol-3,4,5-trisphosphate) <=> Phosphate + 1,2-dioctanoyl-sn-glycero-3-phospho-(1D-myo-inositol-4,5-bisphosphate) (rxn51748)
Consumed in:
- ATP + 1,2-dioctanoyl-sn-glycero-3-phospho-(1D-myo-inositol-4,5-bisphosphate) <=> ADP + H+ + 1,2-dioctanoyl-sn-glycero-3-phospho-(1D-myo-inositol-3,4,5-trisphosphate) (rxn53933)